Chlordecone
Equus caballus, Comparative Toxicogenomics Database, MeSH D007631

Chlordecone results in decreased activity of protein:
- CYP19A1 (PMID 17599374)

Interactions in context:
- bisphenol A promotes the reaction [Chlordecone results in decreased activity of CYP19A1 protein] (PMID 17599374)
- bis(tri-n-butyltin)oxide promotes the reaction [Chlordecone results in decreased activity of CYP19A1 protein] (PMID 17599374)
- Chlordecone promotes the reaction [bisphenol A results in decreased activity of CYP19A1 protein] (PMID 17599374)
- Chlordecone promotes the reaction [bis(tri-n-butyltin)oxide results in decreased activity of CYP19A1 protein] (PMID 17599374)
- Chlordecone promotes the reaction [nonylphenol results in decreased activity of CYP19A1 protein] (PMID 17599374)
- nonylphenol promotes the reaction [Chlordecone results in decreased activity of CYP19A1 protein] (PMID 17599374)
